LINC00661 (Homo sapiens): relations recorded in Comparative Toxicogenomics Database

LINC00661 is affected by Aflatoxin B2 alpha [PMID 30157460]; aflatoxin B1 [PMID 30157460]; valproic acid [PMID 29154799].